MNXR200984: reaction in the MetaNetX namespace

Reaction: 1'-[1,2-di-(9Z-octadecenoyl)-sn-glycero-3-phospho]-3'-[1-(9Z-octadecenoyl)-2-(9Z-hexadecenoyl)-sn-glycero-3-phospho]-glycerol (MNXM1106560) + 1-hexadecanoyl-sn-glycero-3-phosphocholine (MNXM1107742) = 1'-[1,2-di-(9Z-octadecenoyl)-sn-glycero-3-phospho]-3'-[1-(9Z-octadecenoyl)-sn-glycero-3-phospho]-glycerol (MNXM146031) + 1-hexadecanoyl-2-(9Z-hexadecenoyl)-sn-glycero-3-phosphocholine (MNXM739491)
Mass and charge balanced.
Compounds:
- 1'-[1,2-di-(9Z-octadecenoyl)-sn-glycero-3-phospho]-3'-[1-(9Z-octadecenoyl)-2-(9Z-hexadecenoyl)-sn-glycero-3-phospho]-glycerol (MNXM1106560; chebi:173222), C79H144O17P2, charge -2, SMILES CCCCCC/C=C\CCCCCCCC(=O)O[C@H](COC(=O)CCCCCCC/C=C\CCCCCCCC)COP(=O)([O-])OCC(O)COP(=O)([O-])OC[C@@H](COC(=O)CCCCCCC/C=C\CCCCCCCC)OC(=O)CCCCCCC/C=C\CCCCCCCC
- 1-hexadecanoyl-sn-glycero-3-phosphocholine (MNXM1107742; chebi:72998), C24H50NO7P, charge 0, SMILES CCCCCCCCCCCCCCCC(=O)OC[C@@H](O)COP(=O)([O-])OCC[N+](C)(C)C
- 1'-[1,2-di-(9Z-octadecenoyl)-sn-glycero-3-phospho]-3'-[1-(9Z-octadecenoyl)-sn-glycero-3-phospho]-glycerol (MNXM146031; chebi:77259), C63H116O16P2, charge -2, SMILES CCCCCCCC/C=C\CCCCCCCC(=O)OC[C@@H](O)COP(=O)([O-])OCC(O)COP(=O)([O-])OC[C@@H](COC(=O)CCCCCCC/C=C\CCCCCCCC)OC(=O)CCCCCCC/C=C\CCCCCCCC
- 1-hexadecanoyl-2-(9Z-hexadecenoyl)-sn-glycero-3-phosphocholine (MNXM739491; chebi:74000), C40H78NO8P, charge 0, SMILES CCCCCC/C=C\CCCCCCCC(=O)O[C@H](COC(=O)CCCCCCCCCCCCCCC)COP(=O)([O-])OCC[N+](C)(C)C

The same reaction in each source database:
- Rhea 67780: 1'-[1,2-di-(9Z-octadecenoyl)-sn-glycero-3-phospho]-3'-[1-(9Z-octadecenoyl)-2-(9Z-hexadecenoyl)-sn-glycero-3-phospho]-glycerol + 1-hexadecanoyl-sn-glycero-3-phosphocholine = 1-hexadecanoyl-2-(9Z-hexadecenoyl)-sn-glycero-3-phosphocholine + 1'-[1,2-di-(9Z-octadecenoyl)-sn-glycero-3-phospho]-3'-[1-(9Z-octadecenoyl)-sn-glycero-3-phospho]-glycerol
